Pathway figure: Ras mitogenic signaling
Paper: Ras and p53: An unsuspected liaison. Matthias Drosten, et al. Mol Cell Oncol. 2016 Mar;3(2):e996001. PMC4905429, F1

Caption: Ras mitogenic signaling. (A) Schematic representation of the currently accepted model. (B) Schematic representation of the updated model incorporating our recent results and demonstrating the essential role of the p53/p21Cip1 axis in Ras mitogenic signaling. (Left) Wild type cells, (Right) Rasless cells. (C) Knockdown/inactivation of the p53/p21Cip1/Rb axis induces retroactivation of the MAPK pathway in a Ras-independent manner. (Left) Schematic representation of the Ras signaling pathway illustrating that Rasless cells can proliferate in the absence of p53 as a result of retroactivation of the Raf/Mek/Erk signaling cascade. Similar results were observed in Rasless cells lacking p21 and Rb tumor suppressors (see text). (Right) Unlike Rasless cells, cells lacking Raf kinases (Rafless cells), Mek kinases (Mekless cells), or Erk kinases (Erkless cells) cannot proliferate in the absence of the p53/p21Cip1/Rb axis. Blue arrows indicate variation in expression levels. Red spikes indicate activated proteins. X indicates that the corresponding protein has been genetically ablated. Ac, acetylated lysine residues; P, phosphorylated Ser/Thr residues; Cyc, cyclins; Cdk, cyclin-dependent kinases; Rb, retinoblastoma protein; G1, gap 1 phase; S, S phase of the cell cycle. The dotted line indicates that we do not have experimental evidence for the existence of the retroactivating circuitry observed in Rasless cells in Rafless, Mekless, or Erkless cells. The represented active state of the E2F transcription factors has not been determined experimentally but is deduced from the inactive state of the Rb protein.
